Roles of NOD1 (NLRC1) and NOD2 (NLRC2) in innate immunity and inflammatory diseases
Roles of NOD1 (NLRC1) and NOD2 (NLRC2) in innate immunity and inflammatory diseases. Ricardo G. Correa, et al. Biosci Rep. 2012 Dec 1;32(6):597-608. PMC3497720, F1

(A) NF-κB and AP-1 pathways. Bacterial PG-derived peptides γ-D-glutamyl-m-diaminopimelic acid (iE-DAP) and MDP are recognized by the cytosolic receptors NOD1 and NOD2. These ligands bind to NOD1 or NOD2 through the LRR domain of these molecules. This interaction initiates the activation of NOD1 and NOD2 due to the induction of a complex conformational change that results in protein oligomerization and further interaction with downstream effectors. NOD1 or NOD2 assembly recruits RIP2 through CARD–CARD interactions, resulting in RIP2 ubiquitination by IAPs and recruitment of LUBAC complex by XIAP, with further binding of the TAB1/TAK1 complex. It is believed that TAK1 gets activated through autophosphorylation and stimulates downstream IKK complex, including Lys63-linked polyubiquitination of NEMO (IKKγ), the regulatory subunit of the IKK complex, which also consists of the catalytic subunits IKK1 (IKKα) and IKK2 (IKKβ). This event is followed by IKK2 phosphorylation, which further phosphorylates the NF-κB inhibitor IκBα. IκBα is then ubiquitinated by the SCF/β-TrCP complex and further degraded by 26S proteasome. The degradation of IκBα releases NF-κB dimers to translocate into the nucleus, where they up-regulate target genes involved in host defence and apoptosis. NOD oligomerization and further RIP2 activation also recruits TAB/TAK1 complexes to mediate the phosphorylation of MAPKs, such as JNK, ERK and p38 MAPK, through the upstream activation of MKKs. These kinases translocate to the nucleus and then phosphorylate AP-1 transcription factors (c-fos, c-Jun, ATF and JDP family members) to mediate expression of target genes containing a TRE (TPA DNA-response element). (B) MAVS/IRF pathway. Activation of both NOD1 and NOD2 by bacterial products induces receptor oligomerization and RIP2 recruitment, which in turn binds TRAF3 and induces TBK1/IKKϵ activation through a mechanism that is not completely understood. This is followed by IRF transcription factor dimerization and activation, resulting in binding to and induction of type I IFN genes. Similarly, virus-derived single-stranded RNA binds NOD2 and induces its association with mitochondrial receptor MAVS, resulting in the activation of IRF3 transcription factors and induction of type I IFNs. TRAF3 also directly binds MAVS but its precise role requires further investigation.

Text mining of the figure suggests these Homo sapiens genes: TNFRSF9, ANPEP, HSPA8, TRAF3, TOR1AIP1, TRIM63
